Structure of TIM3
The TIM3/Gal9 Signaling Pathway: An Emerging Target for Cancer Immunotherapy. Sashi Kandel, et al. Cancer Lett. ;510:67-78. PMC8168453, F1

The extracellular region of T cell immunoglobulin and mucin domain-containing protein 3 (TIM3) consists of an IgV domain, a mucin domain, and a stalk domain. The transmembrane region consists of a transmembrane domain and the intracellular region consists of a cytoplasmic tail with five tyrosine residues. The IgV domain contains binding sites for its ligands. Phosphatidylserine (Ptdser), carcinoembryonic antigen-related cell adhesion molecule (CEACAM1), and high mobility group box 1 (HMGB1) bind to the FG-CC’ loop, while Gal9 binds to the N-linked glycan.

Text mining of the figure suggests these Homo sapiens genes: NAA15, BAG6, BAAT, CXCR1, MUC5AC
